Target: S1P5 receptor
Class: G protein-coupled receptor
Family: Lysophospholipid (S1P) receptors
Genes: human S1PR5; mouse S1pr5; rat S1pr5

Ligands:
- Endogenous: sphingosine 1-phosphate (agonist; pEC50 7.4-8.9; human; PMID 11705398, 17114004, 11967257, 14732717)
- Endogenous: sphingosine 1-phosphate (agonist; pEC50 7.8-7.9; mouse; PMID 11705398, 14732717)
- Endogenous: sphingosine 1-phosphate (agonist; pKd 8.7; rat; PMID 10799507)
- Approved drug: etrasimod (agonist; pEC50 7.6; human; PMID 25516790)
- Approved drug: fingolimod (agonist, selective; pIC50 5.7; human; PMID 15615513)
- Approved drug: ozanimod (agonist; pEC50 7.3; human)
- Approved drug: ozanimod (agonist, selective; pEC50 8.0; human; PMID 26990079)
- Approved drug: ponesimod (agonist, partial agonist, selective; pIC50 6.8; human; PMID 20446681)
- Approved drug: siponimod (agonist; pEC50 9.0; human; PMID 24125884, 22646698, 9735753)
- A-971432 (agonist, selective; pEC50 8.2; human; PMID 26509640, 29688337)
- A-971432 (agonist, selective; pEC50 8.4; human; PMID 26509640)
- AFD(R) (agonist; pEC50 8.0-9.7; human; PMID 11967257, 14732717)
- ASP4058 (agonist, selective; pEC50 8.1; human; PMID 25347187)
- AUY954 (agonist, selective; pEC50 6.5; mouse; PMID 17114004)
- AUY954 (agonist; pEC50 6.5; human; PMID 17114004)
- GSK2018682 (agonist; pEC50 7.2; human; PMID 27128606)
- RP-101075 (agonist; pEC50 8.2; human; PMID 29608575)
- VPC03090-P (agonist, partial agonist; pKd 8.6; human; PMID 21632869)
- VPC03090-P (agonist, partial agonist; pEC50 8.6; human; PMID 21632869)
- VPC44116 (agonist, partial agonist, selective; pEC50 7.5; human; PMID 17113298)
- compound 26 [PMID: 16190743] (agonist, selective; pIC50 9.0; human; PMID 16190743)
- compound 43 [PMID: 26751273] (agonist; pEC50 7.8; human; PMID 26751273)
- fingolimod-phosphate (agonist; pEC50 8.2-9.5; human; PMID 17114004, 11967257, 14747617)
- fingolimod-phosphate (agonist; pIC50 9.2; human; PMID 14747617)
- compound 15 [PMID: 33738061] (antagonist, selective; pIC50 10.0; human; PMID 33738061)

Rank order of potency: sphingosine 1-phosphate > dihydrosphingosine 1-phosphate (Human)
Rank order of potency: sphingosine 1-phosphate > dihydrosphingosine 1-phosphate (Mouse)
Rank order of potency: sphingosine 1-phosphate > dihydrosphingosine 1-phosphate (None)
Rank order of potency: sphingosine 1-phosphate > dihydrosphingosine 1-phosphate (Rat)